SCEL: innate immunity interactions
Curated in InnateDB. Organism: Homo sapiens.

- APP physically associates with SCEL (physical association). protein array, PMID 21832049